S-adenosylmethioninamine (Saccharomyces cerevisiae): relations recorded in KEGG
Pathway Commons derived these pairs by rule from the database's reactions. Any PMIDs belong to those reactions, and may not test the pair.

S-adenosylmethioninamine is used to produce aminopropylcadaverine.
S-adenosylmethioninamine reacts with cadaverine.